Regulator: sodium(1+)
Type: chemical
Organism: Homo sapiens
Identifier: CHEBI:29101

Targets:
- sodium(1+) (chemical) up-regulates Excitatory_synaptic_transmission (phenotype) (indirect). PMID 29863287